chorismate biosynthesis from 3-dehydroquinate

Source: MetaCyc pathway diagram

Identifier: PWY-6163

Processes:
1. 3-dehydroquinate <=> 3-dehydroshikimate + H2O
   catalysed by: shikimate dehydrogenase [chloroplast]; periplasmic dehydroquinate dehydratase; AroC; AroD (inhibited by diethylpyrocarbonate, acetate, succinate, sodium tetrahydridoborate, 3-dehydroquinate, chloride); AroD; pentafunctional AROM polypeptide; AroQ; QuiB; QsuC
2. H+ + NAD(P)H + 3-dehydroshikimate => shikimate + NAD(P)+
   catalysed by: YdiB
3. H+ + NADPH + 3-dehydroshikimate <=> shikimate + NADP+
   catalysed by: AroD; AroE; pentafunctional AROM polypeptide; shikimate dehydrogenase [chloroplast]
4. shikimate + ATP <=> ADP + shikimate 3-phosphate + H+
   catalysed by: shikimate kinase; AroI (needs or is activated by Mg2+) (inhibited by shikimate 3-phosphate, chorismate, EDTA, prephenate, ADP, p-hydroxymercuribenzoate); AroK; AroL; pentafunctional AROM polypeptide
5. phosphoenolpyruvate + shikimate 3-phosphate <=> 5-enolpyruvoyl-shikimate 3-phosphate + phosphate
   catalysed by: AroE (needs or is activated by Li+, Na+, ammonium, Cs+, K+, Rb+) (inhibited by glyphosate); AroA (needs or is activated by phosphoenolpyruvate) (inhibited by 5-enolpyruvoyl-shikimate 3-phosphate, 3-bromopyruvate, pyruvate, PLP, glyphosate); pentafunctional AROM polypeptide
6. 5-enolpyruvoyl-shikimate 3-phosphate => phosphate + chorismate
   catalysed by: AroF; AroC (needs or is activated by FMNH2) (inhibited by (6R)-6-fluoro-5-enolpyruvoylshikimate 3-phosphate, (6S)-6-fluoro-5-enolpyruvoylshikimate 3-phosphate)
